microRNA: hsa-miR-30b-5p
Species: Homo sapiens
Database: miRTarBase
Content: experimentally tested microRNA to target interactions; genes are those of the organism named

Repressed targets with strong evidence (33):
- ACSL1 (acyl-CoA synthetase long chain family member 1): Luciferase reporter assay, Western blotting, qRT-PCR; PMID 32143184
- BECN1 (beclin 1): GFP reporter assay, Luciferase reporter assay, qRT-PCR, Western blot (site AUAUUAAACAGUACA-UGUUUACA); PMID 22647547
- TP53 (tumor protein p53): Luciferase reporter assay, qRT-PCR, Western blot; PMID 24029422
- CCNE2 (cyclin E2): Luciferase reporter assay, qRT-PCR (site AGAAACAGCAGGACUUGUUUACA, AAUUAAAUUUAAACUUUGUUUACA); qRT-PCR, Western blot; PMID 22384020, 28120942
- MBNL1 (muscleblind like splicing regulator 1): Luciferase reporter assay (site GUUUACA, CAAUCUAATAAC); Luciferase reporter assay, qrt-pcr (site UUUAUUUCUUUCAAGGUUUACAA); PMID 26840300, 31861407
- SIX1 (SIX homeobox 1): Immunofluorescence, Immunohistochemistry, Luciferase reporter assay, qRT-PCR, Western blot (site AUGAGGAAAAAUUAAGUUUACAUUUUU, AUGAGGAAAAAUUAAGcUcAgAUUUUU); PMID 24593661
- DNMT1 (DNA methyltransferase 1): qRT-PCR, Western blot; PMID 24913034
- CAT (catalase): Luciferase reporter assay, qRT-PCR, Western blot (site UUGUUGAAAUUAUGUAUGUUUACAUA, UUGUUGAAAUUAUGUAUCUAUGCAUA); PMID 22880027
- RUNX2 (RUNX family transcription factor 2): Microarray, qRT-PCR, Luciferase reporter assay; PMID 23316327
- MINPP1 (multiple inositol-polyphosphate phosphatase 1): Luciferase reporter assay, qRT-PCR (site ACAGCUGGCCCUGCAAAUGUUUACA); PMID 33390177
- SOCS1 (suppressor of cytokine signaling 1): Luciferase reporter assay, qRT-PCR, Western blot (site CUCCUACCUCUUCAUGUUUACA, CUCCUACCUCUUCAUGGGGACA); PMID 22387553
- MBNL3 (muscleblind like splicing regulator 3): Luciferase reporter assay (site UGUUUAUA, GUUUUGU); PMID 26840300
- RAB22A (RAB22A, member RAS oncogene family): Luciferase reporter assay, Western blotting, qRT-PCR (site AATGCTATGTTTACAAATATA); PMID 36789688
- SNAI1 (snail family transcriptional repressor 1): Luciferase reporter assay, qRT-PCR, Western blot (site GGGCCUGGGAGGAAGAUGUUUACA); PMID 21633953
- PDGFRB (platelet derived growth factor receptor beta): Luciferase reporter assay, qRT-PCR, Western blot (site GAUAUAAUCACCUAGGUUUACA); PMID 23893664
- BCL9 (BCL9 transcription coactivator): Immunofluorescence, Immunohistochemistry, In situ hybridization, Luciferase reporter assay, qRT-PCR, Western blot (site GCACCGUUCUCUGUAUGUUUACG, GCACCGUUCUCUGUA-------G); PMID 24599134
- ATG12 (autophagy related 12): GFP reporter assay, Luciferase reporter assay, qRT-PCR, Western blot (site UUCCUUUUUUUUUAA---UGUUUACA, UUACAUUUAUCUCUAUGUUUACC); PMID 22647547
- TFEB (transcription factor EB): Luciferase reporter assay, Western blotting, Immunoprecipitaion (IP), Mass spectrometry, Immunofluorescence, qRT-PCR, In situ hybridization; PMID 32764647
- RASAL2 (RAS protein activator like 2): Luciferase reporter assay; PMID 25547110
- NUAK1 (NUAK family kinase 1): Luciferase reporter assay, qRT-PCR, Western blotting (site CCUUGCACCGUCUUAGUUUACAC); PMID 31949655
- RRM2 (ribonucleotide reductase regulatory subunit M2): HITS-CLIP, PAR-CLIP, luciferasereporterassay, westernblotting (site cgCAGAUUUUAAUGUUUACu); PMID 34096637
- MBNL2 (muscleblind like splicing regulator 2): Luciferase reporter assay (site UGUUUAC, TUUUUUC); PMID 26840300
- SERPINE1 (serpin family E member 1): GFP reporter assay, Luciferase reporter assay, Northern blot, qRT-PCR, Western blot (site AUUUUGGAGUGUAGGUGACUUGUUUACU); PMID 25170877
- EIF5A2 (eukaryotic translation initiation factor 5A2): Luciferase reporter assay, qRT-PCR, Western blot (site 5'UUGGGUACACUGAAAUGUUUACA3', 5'UUGGGUACACUGAAAACAAATGT3'); PMID 26309359
- BCL6 (BCL6 transcription repressor): Luciferase reporter assay, qRT-PCR, Western blot (site UUUUUGCAAGUGAAGGUUUACA, UUUUUGCAAGUGAAGGGGGACA); Luciferase reporter assay, Western blotting, qRT-PCR (site UUUUUGCAAGUGAAG---GUUUACAA); PMID 22387553, 35100079
- BCL2 (BCL2 apoptosis regulator): Luciferase reporter assay (site auuuuaugaaagguuuacau); PMID 24178239
- CTHRC1 (collagen triple helix repeat containing 1): Luciferase reporter assay, Western blot, qRT-PCR; PMID 26388700
- SMAD1 (SMAD family member 1): Luciferase reporter assay, Western blot (site gcaagaacccuuucaguuuacau); PMID 22253433
- DLL4 (delta like canonical Notch ligand 4): In situ hybridization, Luciferase reporter assay, qRT-PCR, Western blot; PMID 23086751
- HOXA1 (homeobox A1): Luciferase reporter assay, qRT-PCR, Western blot; PMID 28189678
- ERG (ETS transcription factor ERG): Luciferase reporter assay, Microarray, qRT-PCR, Western blot (site cucuguaugcuuaauguuuacaau, cucugua-ugcuuaaugguuccaau); PMID 23728339
- EIF2S1 (eukaryotic translation initiation factor 2 subunit alpha): Luciferase reporter assay (site uuuuucuuuugauuuuguuuacu, uuuuuucuuuugauuuuguuuacu); PMID 26898246
- NOTCH1 (notch receptor 1): Luciferase reporter assay, qRT-PCR, Western blot (site AUAAAAUAGAGUGUAGUUUACAG, AUAAAAUAGAGUGUATUTUCCAG); PMID 24029422

Weak evidence from CLASH, PMID 23622248 (57):
TSHZ3 LRP8 PARP1 ZNF646 EYA3 FERMT2 CSF1 ACER3 APLN G3BP1 CHAT TRIM59 MCFD2 HEY1 WDR43 IKZF4 SKIL RPS27A BAZ1B C1QBP SERBP1 NIPBL RPS4X FEM1B RETREG3
WDR37 ARF1 TMEM106B CEP152 PCNT PRMT7 KLF4 HMGN2 TMED5 CYB5B KLHL15 SHC1 TTLL12 ACTR10 MATR3 POU4F1 POLRMT STX17 ZNF589 ATP5F1C RBM14 EIF2B1 OLFML2B RNF34 CAMKV
PPP1R12B ELOVL4 RBBP7 SNRNP200 GNAZ RAB18 IMPDH2

Weak evidence from HITS-CLIP, PMID 19536157 (5):
MOGAT1, SLFN5, SHROOM3, MRO, LRRC3C

Weak evidence from HITS-CLIP, PMID 22473208 (150):
- PER2 (period circadian regulator 2)
- ZBTB39 (zinc finger and BTB domain containing 39)
- FBXO45 (F-box protein 45)
- JOSD1 (Josephin domain containing 1)
- PPARGC1B (PPARG coactivator 1 beta)
- IQCB1 (IQ motif containing B1)
- PIK3C2B (phosphatidylinositol-4-phosphate 3-kinase catalytic subunit type 2 beta)
- ZNF200 (zinc finger protein 200)
- UBXN4 (UBX domain protein 4)
- DHX40 (DEAH-box helicase 40)
- AVL9 (AVL9 cell migration associated)
- RAD23B (RAD23 nucleotide excision repair protein B)
- PAWR (pro-apoptotic WT1 regulator)
- GOLGA8B (golgin A8 family member B)
- SH3PXD2A (SH3 and PX domains 2A)
- LDLR (low density lipoprotein receptor)
- IKZF2 (IKAROS family zinc finger 2)
- JAK1 (Janus kinase 1)
- STRIP1 (striatin interacting protein 1)
- ZNF507 (zinc finger protein 507)
- NDEL1 (nudE neurodevelopment protein 1 like 1)
- RPA2 (replication protein A2)
- EPB41 (erythrocyte membrane protein band 4.1)
- PNMA1 (PNMA family member 1)
- PTAR1 (protein prenyltransferase alpha subunit repeat containing 1)
- LIN28B (lin-28 RNA binding posttranscriptional regulator B)
- RNF135 (ring finger protein 135)
- PICALM (phosphatidylinositol binding clathrin assembly protein)
- LRRC8D (leucine rich repeat containing 8 VRAC subunit D)
- SRSF7 (serine and arginine rich splicing factor 7)
- GCLC (glutamate-cysteine ligase catalytic subunit)
- ZSCAN29 (zinc finger and SCAN domain containing 29)
- GAB1 (GRB2 associated binding protein 1)
- GCSAM (germinal center associated signaling and motility)
- TNFRSF10B (TNF receptor superfamily member 10b)
- C8orf76 (chromosome 8 open reading frame 76)
- UBE3C (ubiquitin protein ligase E3C)
- ERLIN1 (ER lipid raft associated 1)
- DBF4 (DBF4-CDC7 kinase regulatory subunit)
- CDC37L1 (cell division cycle 37 like 1, HSP90 cochaperone)
- GXYLT1 (glucoside xylosyltransferase 1)
- LMBR1L (limb development membrane protein 1 like)
- GALNT1 (polypeptide N-acetylgalactosaminyltransferase 1)
- USP37 (ubiquitin specific peptidase 37)
- PPTC7 (protein phosphatase targeting COQ7)
- TENT4B (terminal nucleotidyltransferase 4B)
- SLC35C1 (solute carrier family 35 member C1)
- AFF4 (ALF transcription elongation factor 4)
- VCF1 (VCP nuclear cofactor family member 1)
- REV3L (REV3 like, DNA directed polymerase zeta catalytic subunit)
- GOLGA1 (golgin A1)
- VPS41 (VPS41 subunit of HOPS complex)
- CREG1 (cellular repressor of E1A stimulated genes 1)
- BTBD7 (BTB domain containing 7)
- RUBCNL (rubicon like autophagy enhancer)
- SEC24A (SEC24 homolog A, COPII component)
- NFAT5 (nuclear factor of activated T cells 5)
- PRDM1 (PR/SET domain 1)
- PHTF2 (putative homeodomain transcription factor 2)
- ZCRB1 (zinc finger CCHC-type and RNA binding motif containing 1)
- TWF1 (twinfilin actin binding protein 1)
- IL1A (interleukin 1 alpha)
- MYBL2 (MYB proto-oncogene like 2)
- RNF122 (ring finger protein 122)
- GNAI2 (G protein subunit alpha i2)
- PPP1R2 (protein phosphatase 1 regulatory inhibitor subunit 2)
- CBX3 (chromobox 3)
- ASB3 (ankyrin repeat and SOCS box containing 3)
- MARCHF6 (membrane associated ring-CH-type finger 6)
- STX12 (syntaxin 12)
- IREB2 (iron responsive element binding protein 2)
- MTR (5-methyltetrahydrofolate-homocysteine methyltransferase)
- MIB1 (MIB E3 ubiquitin protein ligase 1)
- PCGF5 (polycomb group ring finger 5)
- TAF4B (TATA-box binding protein associated factor 4b)
- CFDP1 (chromatin remodeling protein CFDP1)
- ENTPD1 (ectonucleoside triphosphate diphosphohydrolase 1)
- CEP350 (centrosomal protein 350)
- FANCL (FA complementation group L)
- FAM91A1 (family with sequence similarity 91 member A1)
- ZFAND5 (zinc finger AN1-type containing 5)
- EED (embryonic ectoderm development)
- SBF1 (SET binding factor 1)
- STAU1 (staufen double-stranded RNA binding protein 1)
- SLC4A7 (solute carrier family 4 member 7)
- ZMYND8 (zinc finger MYND-type containing 8)
- SP4 (Sp4 transcription factor)
- PPP1R12A (protein phosphatase 1 regulatory subunit 12A)
- TBC1D10B (TBC1 domain family member 10B)
- PCMTD2 (protein-L-isoaspartate (D-aspartate) O-methyltransferase domain containing 2)
- LHFPL2 (LHFPL tetraspan subfamily member 2)
- WDFY2 (WD repeat and FYVE domain containing 2)
- MSANTD4 (Myb/SANT DNA binding domain containing 4 with coiled-coils)
- RNF220 (ring finger protein 220)
- TXNDC5 (thioredoxin domain containing 5)
- SAMTOR (S-adenosylmethionine sensor upstream of mTORC1)
- MTDH (metadherin)
- EPG5 (ectopic P-granules 5 autophagy tethering factor)
- MIA3 (MIA SH3 domain ER export factor 3)
- MZT1 (mitotic spindle organizing protein 1)
- BTBD1 (BTB domain containing 1)
- SACS (sacsin molecular chaperone)
- RNF138 (ring finger protein 138)
- IP6K3 (inositol hexakisphosphate kinase 3)
- KPNA6 (karyopherin subunit alpha 6)
- CLCC1 (chloride channel CLIC like 1)
- MAST3 (microtubule associated serine/threonine kinase 3)
- ENPP4 (ectonucleotide pyrophosphatase/phosphodiesterase 4)
- TRAPPC14 (trafficking protein particle complex subunit 14)
- KLHDC10 (kelch domain containing 10)
- EDC3 (enhancer of mRNA decapping 3)
- B4GALT1 (beta-1,4-galactosyltransferase 1)
- JADE3 (jade family PHD finger 3)
- LPCAT1 (lysophosphatidylcholine acyltransferase 1)
- CPEB4 (cytoplasmic polyadenylation element binding protein 4)
- NRBP1 (nuclear receptor binding protein 1)
- PLXNA1 (plexin A1)
- SOX12 (SRY-box transcription factor 12)
- JDP2 (Jun dimerization protein 2)
- IFNAR2 (interferon alpha and beta receptor subunit 2)
- LCP1 (lymphocyte cytosolic protein 1)
- CDC7 (cell division cycle 7)
- RASGRP3 (RAS guanyl releasing protein 3)
- DCTN4 (dynactin subunit 4)
- SETD3 (SET domain containing 3, actin N3(tau)-histidine methyltransferase)
- TPRG1L (tumor protein p63 regulated 1 like)
- KDM3A (lysine demethylase 3A)
- CASP3 (caspase 3)
- SLC38A7 (solute carrier family 38 member 7)
- FUCA1 (alpha-L-fucosidase 1)
- IER5 (immediate early response 5)
- ANKRA2 (ankyrin repeat family A member 2)
- VAPA (VAMP associated protein A)
- ZNRF1 (zinc and ring finger 1)
- DYNLT3 (dynein light chain Tctex-type 3)
- TANK (TRAF family member associated NFKB activator)
- MLXIP (MLX interacting protein)
- ATM (ATM serine/threonine kinase)
- TRIM23 (tripartite motif containing 23)
- CSNK1G1 (casein kinase 1 gamma 1)
- SH3GL1 (SH3 domain containing GRB2 like 1, endophilin A2)
- NAP1L1 (nucleosome assembly protein 1 like 1)
- PTP4A1 (protein tyrosine phosphatase 4A1)
- PLEKHO2 (pleckstrin homology domain containing O2)
- PCDH10 (protocadherin 10)
- LIN7C (lin-7 cell polarity scaffold C)
- S100PBP (S100P binding protein)
- IL21R (interleukin 21 receptor)
- UBN1 (ubinuclein 1)
- PREPL (prolyl endopeptidase like)

Weak evidence from HITS-CLIP, PMID 23313552 (8):
- PRKAR1A (protein kinase cAMP-dependent type I regulatory subunit alpha)
- ATP2A2 (ATPase sarcoplasmic/endoplasmic reticulum Ca2+ transporting 2)
- CREM (cAMP responsive element modulator)
- CCDC71L (coiled-coil domain containing 71 like)
- TMED2 (transmembrane p24 trafficking protein 2)
- STX16 (syntaxin 16)
- APLP2 (amyloid beta precursor like protein 2)
- ADAM9 (ADAM metallopeptidase domain 9)

Weak evidence from HITS-CLIP, PMID 23824327 (7):
- MARCHF4 (membrane associated ring-CH-type finger 4)
- MED29 (mediator complex subunit 29)
- BAHD1 (bromo adjacent homology domain containing 1)
- SEMA6A (semaphorin 6A)
- PLSCR1 (phospholipid scramblase 1)
- SERPINC1 (serpin family C member 1)
- STRN (striatin)

Weak evidence from HITS-CLIP, PMID 27418678 (2):
ACTC1 GPR75-ASB3

Weak evidence from HITS-CLIP, PMID 28735896 (1):
DPY19L3

Weak evidence from PAR-CLIP, PMID 20371350 (15):
- ADO (2-aminoethanethiol dioxygenase)
- B4GALT5 (beta-1,4-galactosyltransferase 5)
- BLTP3A (bridge-like lipid transfer protein family member 3A)
- CBX2 (chromobox 2)
- CELSR3 (cadherin EGF LAG seven-pass G-type receptor 3)
- FANCF (FA complementation group F)
- LCLAT1 (lysocardiolipin acyltransferase 1)
- MTF2 (metal response element binding transcription factor 2)
- MYLIP (myosin regulatory light chain interacting protein)
- NDUFA12 (NADH:ubiquinone oxidoreductase subunit A12)
- OPHN1 (oligophrenin 1)
- PEG10 (paternally expressed 10)
- QRFPR (pyroglutamylated RFamide peptide receptor)
- SCML2 (Scm polycomb group protein like 2)
- ST3GAL5 (ST3 beta-galactoside alpha-2,3-sialyltransferase 5)

Weak evidence from PAR-CLIP, PMID 21572407 (27):
LCOR, LIFR, SLC35G2, ELOVL5, RAP1B, KIF11, SIKE1, FRS2, RAB10, FOXA1, SAE1, GTF2E2, NAPG, XPO1, PPP3CB, TBPL1, FOXG1, LRRC8B, DCUN1D1, PBRM1, SOBP, VPS33A, MFAP3, FYCO1, FOXN2,
SIX4, ZNF460

Weak evidence from PAR-CLIP, PMID 22012620 (4):
- CXCL11 (C-X-C motif chemokine ligand 11)
- FAM81B (family with sequence similarity 81 member B)
- HABP4 (hyaluronan binding protein 4)
- SKIDA1 (SKI/DACH domain containing 1)

Weak evidence from PAR-CLIP, PMID 22100165 (8):
CHST15, N4BP2, NCOA3, PGGT1B, ROCK2, SEC61A2, TGFA, TSPYL1

Weak evidence from PAR-CLIP, PMID 22291592 (3):
SETD5, IFNE, MKRN3

Weak evidence from PAR-CLIP, PMID 23446348 (5):
GIGYF1, PGPEP1, TFDP1, TOMM5, ZNF264

Weak evidence from PAR-CLIP, PMID 23592263 (22):
ADPRHL1, AKIRIN1, ALG9, ARPP19, CCNF, FYTTD1, H6PD, HHIPL1, KREMEN1, LARP1, LYPLAL1, MAPK8, MARCKSL1, POLR3E, PPP1R15B, PPP2R1B, SFXN1, SLC7A5, SOCS3, VASH1, ZDHHC20, ZXDB

Weak evidence from PAR-CLIP, PMID 24398324 (6):
BAG4, CAND1, KIF5B, MTRNR2L10, PSMD7, TNRC6A

Weak evidence from PAR-CLIP, PMID 26701625 (6):
UBE2D3, WDR82, KCTD5, CELF1, ZFP36L1, JADE2

Weak evidence from PAR-CLIP, PMID 27292025 (3):
PLAGL2, RIF1, ZMPSTE24

Weak evidence from Sequencing, PAR-CLIP, PMID 20371350 (8):
DDAH1, GNA13, HIC2, KBTBD6, MIER3, PHF13, SOX4, ZNF543

Weak evidence from Sequencing, PMID 20371350 (50):
- AP2A1 (adaptor related protein complex 2 subunit alpha 1)
- ARID3A (AT-rich interaction domain 3A)
- AZIN1 (antizyme inhibitor 1)
- B3GNT5 (UDP-GlcNAc:betaGal beta-1,3-N-acetylglucosaminyltransferase 5)
- BDP1 (BDP1 general transcription factor IIIB subunit)
- BLOC1S6 (biogenesis of lysosomal organelles complex 1 subunit 6)
- CD2AP (CD2 associated protein)
- CDCA7 (cell division cycle associated 7)
- CHD1 (chromodomain helicase DNA binding protein 1)
- CLDN12 (claudin 12)
- COPS7B (COP9 signalosome subunit 7B)
- DCAF12 (DDB1 and CUL4 associated factor 12)
- EML4 (EMAP like 4)
- FAM8A1 (family with sequence similarity 8 member A1)
- FBXO3 (F-box protein 3)
- FRZB (frizzled related protein)
- GFPT2 (glutamine--fructose-6-phosphate transaminase 2)
- GLCE (glucuronic acid epimerase)
- GNPDA1 (glucosamine-6-phosphate deaminase 1)
- KLF10 (KLF transcription factor 10)
- KLHL28 (kelch like family member 28)
- MYO1E (myosin IE)
- NAA25 (N-alpha-acetyltransferase 25, NatB auxiliary subunit)
- NACC2 (NACC family member 2)
- NCOA6 (nuclear receptor coactivator 6)
- OTUD4 (OTU deubiquitinase 4)
- PDCD10 (programmed cell death 10)
- PGM3 (phosphoglucomutase 3)
- PIP4K2A (phosphatidylinositol-5-phosphate 4-kinase type 2 alpha)
- PLIN3 (perilipin 3)
- PNN (pinin, desmosome associated protein)
- RBSN (rabenosyn, RAB effector)
- RFX7 (regulatory factor X7)
- RGMB (repulsive guidance molecule BMP co-receptor b)
- RRAGD (Ras related GTP binding D)
- SH2B3 (SH2B adaptor protein 3)
- SNTB2 (syntrophin beta 2)
- SRPRA (SRP receptor subunit alpha)
- SYPL1 (synaptophysin like 1)
- TAOK1 (TAO kinase 1)
- TNRC6C (trinucleotide repeat containing adaptor 6C)
- TRERF1 (transcriptional regulating factor 1)
- USP53 (ubiquitin specific peptidase 53)
- VCPKMT (valosin containing protein lysine methyltransferase)
- WDR89 (WD repeat domain 89)
- YOD1 (YOD1 deubiquitinase)
- ZBTB38 (zinc finger and BTB domain containing 38)
- ZDHHC17 (zDHHC palmitoyltransferase 17)
- ZNF567 (zinc finger protein 567)
- ZNF770 (zinc finger protein 770)
